Pentose phosphate pathway in Streptococcus pneumoniae R6
Subsystem of Dias2019 - GSM model of S. pneumoniae R6 (BioModels BIOMD0000001090), a genome-scale metabolic model of Streptococcus pneumoniae R6. It holds 16 reactions and 19 genes.

1. 2-Deoxy-D-ribose1-phosphate<=>2-Deoxy-D-ribose5-phosphate (R02749_C3_cytop), EC 5.4.2.7
   2-Deoxy-D-ribose 1-phosphate <=> 2-Deoxy-D-ribose 5-phosphate  (cytoplasmic)
   Genes: deoB [spr0732]

2. 2-Deoxy-D-ribose5-phosphate<=>D-Glyceraldehyde3-phosphate+Acetaldehyde (R01066_C3_cytop), EC 4.1.2.4
   2-Deoxy-D-ribose 5-phosphate <=> D-Glyceraldehyde 3-phosphate + Acetaldehyde  (cytoplasmic)
   Genes: deoC [spr0745]

3. beta-D-Fructose1,6-bisphosphate<=>Glyceronephosphate+D-Glyceraldehyde3-phosphate (R01070_C3_cytop), EC 4.1.2.13
   beta-D-Fructose 1,6-bisphosphate <=> D-Glyceraldehyde 3-phosphate + Glycerone phosphate  (cytoplasmic)
   Genes: fba [spr0530]

4. D-Ribose5-phosphate+D-Xylulose5-phosphate<=>Sedoheptulose7-phosphate+D-Glyceraldehyde3-phosphate (R01641_C3_cytop), EC 2.2.1.1
   D-Xylulose 5-phosphate + D-Ribose 5-phosphate <=> D-Glyceraldehyde 3-phosphate + Sedoheptulose 7-phosphate  (cytoplasmic)
   Genes: tktN [spr1937] or tktA [spr1841] or tktC [spr1936]

5. beta-D-Fructose6-phosphate+D-Glyceraldehyde3-phosphate<=>D-Erythrose4-phosphate+D-Xylulose5-phosphate (R01830_C3_cytop), EC 2.2.1.1
   D-Glyceraldehyde 3-phosphate + beta-D-Fructose 6-phosphate <=> D-Erythrose 4-phosphate + D-Xylulose 5-phosphate  (cytoplasmic)
   Genes: tktN [spr1937]

6. D-Ribulose5-phosphate<=>D-Xylulose5-phosphate (R01529_C3_cytop), EC 5.1.3.1
   D-Ribulose 5-phosphate <=> D-Xylulose 5-phosphate  (cytoplasmic)
   Genes: rpe [spr1797]

7. Sedoheptulose7-phosphate+D-Glyceraldehyde3-phosphate<=>D-Erythrose4-phosphate+beta-D-Fructose6-phosphate (R01827_C3_cytop), EC 2.2.1.2
   D-Glyceraldehyde 3-phosphate + Sedoheptulose 7-phosphate <=> D-Erythrose 4-phosphate + beta-D-Fructose 6-phosphate  (cytoplasmic)
   Genes: talC [spr0233]

8. ATP+beta-D-Fructose6-phosphate=>ADP+beta-D-Fructose1,6-bisphosphate (R04779_C3_cytop), EC 2.7.1.11
   beta-D-Fructose 6-phosphate + ATP => ADP + beta-D-Fructose 1,6-bisphosphate  (cytoplasmic)
   Genes: pfkA [spr0796] or fruB [spr0779] or lacC [spr1074]

9. alpha-D-Glucose6-phosphate<=>beta-D-Fructose6-phosphate (R02740_C3_cytop), EC 5.3.1.9
   alpha-D-Glucose 6-phosphate <=> beta-D-Fructose 6-phosphate  (cytoplasmic)
   Genes: pgi [spr1882]

10. alpha-D-Glucose6-phosphate<=>beta-D-Glucose6-phosphate (R02739_C3_cytop), EC 5.1.3.15, 5.3.1.9
   alpha-D-Glucose 6-phosphate <=> beta-D-Glucose 6-phosphate  (cytoplasmic)
   Genes: pgi [spr1882]

11. beta-D-Glucose6-phosphate+NADP+=>D-Glucono-1,5-lactone6-phosphate+NADPH+H+ (R02736_C3_cytop), EC 1.1.1.49
   NADP+ + beta-D-Glucose 6-phosphate => H+ + D-Glucono-1,5-lactone 6-phosphate + NADPH  (cytoplasmic)
   Genes: zwf [spr1122]

12. D-Glucono-1,5-lactone6-phosphate+H2O=>6-Phospho-D-gluconate (R02035_C3_cytop), EC 3.1.1.31
   H2O + D-Glucono-1,5-lactone 6-phosphate => 6-Phospho-D-gluconate  (cytoplasmic)
   Genes: spr1358

13. 6-Phospho-D-gluconate+NADP+=>D-Ribulose5-phosphate+CO2+NADPH+H+ (R01528_C3_cytop), EC 1.1.1.44
   NADP+ + 6-Phospho-D-gluconate => D-Ribulose 5-phosphate + H+ + NADPH + CO2  (cytoplasmic)
   Genes: gnd [spr0335]

14. D-Ribulose5-phosphate<=>D-Ribose5-phosphate (R01056_C3_cytop)
   D-Ribulose 5-phosphate <=> D-Ribose 5-phosphate  (cytoplasmic)
   Genes: spr0731

15. ATP+D-Ribose5-phosphate=>AMP+5-Phospho-alpha-D-ribose1-diphosphate (R01049_C3_cytop), EC 2.7.6.1
   ATP + D-Ribose 5-phosphate => 5-Phospho-alpha-D-ribose 1-diphosphate + AMP  (cytoplasmic)
   Genes: prsA [spr0028] or prs [spr1002]

16. D-Ribose5-phosphate<=>alpha-D-Ribose1-phosphate (R01057_C3_cytop), EC 5.4.2.2, 5.4.2.7
   D-Ribose 5-phosphate <=> alpha-D-Ribose 1-phosphate  (cytoplasmic)
   Genes: pgm [spr1351] or deoB [spr0732]